Organism: Brucella abortus (strain 2308)

Member: Anhydro-N-acetylmuramic acid kinase, gene anmK (BAB1_0944), UniProt Q2YNQ9, EC 2.7.1.170
  1,6-anhydro-N-acetyl-beta-muramate + ATP + H2O = N-acetyl-D-muramate 6-phosphate + ADP + H(+) [RHEA:24952]
  Evidence for the pathway: by sequence model

Pathway: peptidoglycan recycling (cell wall biogenesis) in Brucella abortus (strain 2308).
